MNXR120169: griseophenone C 2-halogenase

Reaction: FADH2 (MNXM1105762) + 2 H(+) (MNXM1) + griseophenone C (MNXM55681) + O2 (MNXM735438) + chloride (MNXM735978) = FAD (MNXM1364149) + griseophenone B (MNXM55680) + 2 H2O (WATER)
Mass and charge balanced.
Compounds:
- FADH2 (MNXM1105762; chebi:58307), C27H33N9O15P2, charge -2, SMILES CC1=CC2=C(C=C1C)N(C[C@H](O)[C@H](O)[C@H](O)COP(=O)([O-])OP(=O)([O-])OC[C@H]1O[C@@H](N3C=NC4=C3N=CN=C4N)[C@H](O)[C@@H]1O)C1=C(N2)C(=O)NC(=O)N1
- H(+) (MNXM1; mnx:PROTON), H, charge 1, SMILES [H+]
- griseophenone C (MNXM55681; chebi:193065), C16H15O6, charge -1, SMILES COC1=CC(O)=C(C(=O)C2=C(C)C=C(O)C=C2OC)C([O-])=C1
- O2 (MNXM735438; chebi:15379), O2, charge 0, SMILES O=O
- chloride (MNXM735978; chebi:17996), Cl, charge -1, SMILES [Cl-]
- FAD (MNXM1364149; chebi:57692), C27H33N9O15P2, charge 0, SMILES CC1=CC2=C(C=C1C)N(C[C@H](O)[C@H](O)[C@H](O)COP(=O)(O)OP(=O)(O)OC[C@H]1O[C@@H](N3C=NC4=C3N=CN=C4N)[C@H](O)[C@@H]1O)C1=NC(=O)NC(=O)C1=N2
- griseophenone B (MNXM55680; chebi:193066), C16H13ClO6, charge -2, SMILES COC1=CC([O-])=C(C(=O)C2=C(C)C=C(O)C=C2OC)C([O-])=C1Cl
- H2O (WATER; mnx:WATER), H2O, charge 0, SMILES [H]O[H]
EC numbers: 1.14.19

The same reaction in each source database:
- MetaCyc RXN-16536 (griseophenone C 2-halogenase): griseophenone C + chloride + FADH2 + dioxygen => griseophenone B + FAD + 2 H2O
- Rhea 73931: griseophenone C + FADH2 + chloride + O2 = griseophenone B + FAD + 2 H2O + H(+)
- ModelSEED rxn46601 (griseophenone C 2-halogenase): O2 + H+ + Cl- + FADH2 + Griseophenone C = 2 H2O + FAD + Griseophenone B
